Relations of Homo sapiens TMEM230 in HumanCyc, through Pathway Commons
The pairs below are inferred automatically from reactions and complexes. Any citations are for those, not for the pair itself.

TMEM230 catalyses a step that follows the step catalysed by AGK [PMID 9889000]; CTPS1 [PMID 9889000, 16179339]; CTPS2 [PMID 9889000, 10899599, 16179339]; DGKA [PMID 9889000]; DGKB [PMID 9889000]; DGKD [PMID 9889000]; DGKE [PMID 9889000]; DGKG [PMID 9889000]; DGKH [PMID 9889000]; DGKI [PMID 9889000]; DGKK [PMID 9889000]; DGKQ [PMID 9889000]; DGKZ [PMID 9889000]; GPLD1 [PMID 9889000]; NAPEPLD [PMID 9889000, 16527816]; NME1 [PMID 9889000, 9924799]; NME2 [PMID 9889000, 9924799]; NME2P1 [PMID 9889000]; NME3 [PMID 9889000]; NME4 [PMID 9098850, 9889000]; NME5 [PMID 9889000]; NME6 [PMID 9889000]; NME7 [PMID 9889000]; PLD1 [PMID 9889000, 20359546]; PLD2 [PMID 9889000].
TMEM230 catalyses a step that follows the step catalysed by PLD3 [PMID 9889000]; PLD4 [PMID 9889000]; PLD6 [PMID 9889000].
TMEM230 catalyses a step that precedes the step catalysed by CDIPT [PMID 8110188, 9407135, 9889000]; CRLS1 [PMID 9889000, 16457353]; PGS1 [PMID 9889000].